Interleukin-4 receptor type II
Class: catalytic receptor
Family: IL-2 receptor family
Subunits: Interleukin-4 receptor subunit α|Interleukin-13 receptor subunit α1

Ligands:
- Endogenous: IL-13 [IL13] (agonist; human)
- Endogenous: IL-4 [IL4] (agonist; human)